The Conotoxin-Teretoxin (C-T) Family (TC 8.B.37)

Transporter Classification Database family. Class 8: Accessory Factors Involved in Transport; subclass 8.B: Ribosomally synthesized protein/peptide toxins/agonists that target channels and carriers.

The Conotoxin-Teretoxin (C-T) Family This family, of moderate size, consists of a a variety of toxins, all of about the same size with an N-terminal TMS in the precursor This is the ConotoxinI1 family accoring to Robinson and Norton 2014.